Organism: Mus musculus

Ligands in cell-cell communication lists:
1. [this receptor]: listed by CellChatDB v2, ConnectomeDB2025; PCDH signalling; cell-cell contact; PMID 35253643, 32694982, 25171406
2. Pcdha10 (Protocadherin alpha-10): listed by NicheNet v1; predicted
3. Pcdha4 (Protocadherin alpha-4): listed by NicheNet v1; predicted
4. Pcdha6: listed by NicheNet v1; predicted
5. Pcdha7 (Protocadherin alpha-7): listed by NicheNet v1; predicted

Receptor: Pcdhgb1